MNXR123269: RXN0-5435.c

Reaction: crRNA = pre-crRNA
Not balanced or not checked.

The same reaction in each source database:
- MetaCyc RXN0-5435: pre-crRNA => CRISPR RNA
- ModelSEED rxn26346 (RXN0-5435.c): Pre-crRNAs = crRNAs
